Primary metabolic pathways in mammalian and fungal cells
Monitoring Glycolysis and Respiration Highlights Metabolic Inflexibility of Cryptococcus neoformans. Sophie Lev, et al. Pathogens. 2020 Sep;9(9):684. PMC7559270, F5

Schematic representation of the primary metabolic pathways in mammalian and fungal cells. In mammalian cells, glycolysis leads to the formation of pyruvate which is utilized in the TCA cycle and can also be converted to lactate. In the non-fermenting yeast, C. neoformans, acetate is produced via at least two routes: the phosphoketolase pathway (predicted based on the presence of the key enzymes) and pyruvate conversion to acetaldehyde. In the fermenting yeast S. cerevisiae, ethanol is the main fermentation product created even when glucose is abundant. Single dashed lines represent mitochondria where the electron transport chain (ETC) and tricarboxylic acid (TCA) cycle operate. Extracellular acidification (measured as ECAR) is caused by hydration of CO2 to form carbonic acid, extrusion of protons via plasma membrane H+-ATPase (fungi) and the production of lactate (mammalian cells) or acetate (fungi). Oxygen consumption rate (OCR) predominantly reflects mitochondrial respiration but can also reflect the production of reactive oxygen species (ROS) and reactive nitrogen species (RNS).
